Reaction class: C1b-C2x:*-*:C1c+C5a-C1y+C2y; C4a-C1y:*-O2x:C1c+O4a-C1y+O2a; C5a-C2y:*-*:C1b+C6a+O5a-C2x+C6a+O2x; O4a-O2a:*-C1y:C4a-C1y; O5a-O2x:*-C1y:C5a-C2y
KEGG reaction class RC02427 (atom-type changes at the reaction centre, the different atoms and the matched atoms)

## Substrate-product pairs
- 5-Dehydro-4-deoxy-D-glucuronate / 4-Deoxy-beta-D-gluc-4-enuronosyl-(1,3)-N-acetyl-D-galactosamine 6-sulfate
- 5-Dehydro-4-deoxy-D-glucuronate / 4-(4-Deoxy-alpha-D-gluc-4-enuronosyl)-D-galacturonate
- 5-Dehydro-4-deoxy-D-glucuronate / beta-D-4-Deoxy-Delta4-GlcA-(1->4)-beta-D-Glc-(1->4)-alpha-L-Rha-(1->3)-D-Glc

## Reactions
- 4-(4-Deoxy-alpha-D-gluc-4-enuronosyl)-D-galacturonate <=> 2 5-Dehydro-4-deoxy-D-glucuronate (R04382)
- beta-D-4-Deoxy-Delta4-GlcA-(1->4)-beta-D-Glc-(1->4)-alpha-L-Rha-(1->3)-D-Glc + H2O <=> 5-Dehydro-4-deoxy-D-glucuronate + beta-D-Glc-(1->4)-alpha-L-Rha-(1->3)-D-Glc (R09831)
- 4-Deoxy-beta-D-gluc-4-enuronosyl-(1,3)-N-acetyl-D-galactosamine 6-sulfate + H2O <=> 5-Dehydro-4-deoxy-D-glucuronate + N-Acetyl-D-galactosamine 6-sulfate (R10867)

## Pathways
- Pentose and glucuronate interconversions (rn00040)
- Metabolic pathways (rn01100)
- Microbial metabolism in diverse environments (rn01120)

## Orthologs
- oligogalacturonide lyase [EC:4.2.2.6] (K01730)
- unsaturated chondroitin disaccharide hydrolase [EC:3.2.1.180] (K18581)
